Regulon: Glycine regulon
Species: Burkholderia pseudomallei K96243
Database: RegPrecise 3
Biological process: Glycine metabolism
Effector: Glycine
Regulator family: RF00504
Regulog: Glycine - Burkholderia
Regulator type: RNA regulatory element
Size: 2 genes in 1 operons
Method: comparative genomics reconstruction; positions are relative to the first gene's start codon

Regulated operons:
- gcvT-gcvH. Element: CGCACGCGTCGGGAG... at -375 (score 37.5); TTTCGCACTCTGGAG... at -233 (score 29.8). Genes: gcvT (BPSL3360): Aminomethyltransferase (glycine cleavage system T protein) (EC 2.1.2.10); gcvH (BPSL3361): Glycine cleavage system H protein.
